M084
Type: synthetic organic

Targets:
- TRPC4 [TRPC4] (channel blocker, inhibition, selective; pKi 5.0; human; PMID 30943030)
- TRPC4 [TRPC4] (channel blocker, inhibition; pIC50 5.3; human; PMID 25816897)
- TRPC5 [TRPC5] (channel blocker, inhibition, selective; pIC50 5.1; human; PMID 30943030)
- TRPC5 [TRPC5] (channel blocker, inhibition; pIC50 5.1; human; PMID 25816897)